mesaconitine
Homo sapiens, Comparative Toxicogenomics Database, MeSH C019470

Mesaconitine results in increased expression of mRNA:
- CYP3A4, NR1I2 (PMID 30303438)

Interactions in context:
- ABCB1 protein results in increased transport of mesaconitine (PMID 23200901)
- [Cyclosporine results in decreased activity of ABCB1 protein] which results in decreased transport of mesaconitine (PMID 23200901)
- [Verapamil results in decreased activity of ABCB1 protein] which results in decreased transport of mesaconitine (PMID 23200901)
- mesaconitine inhibits the reaction [ABCB11 protein results in increased transport of Taurodeoxycholic Acid] (PMID 35101544)
- [verlukast results in decreased activity of ABCC2 protein] which results in decreased transport of mesaconitine (PMID 23200901)
- [3-(6-isobutyl-9-methoxy-1,4-dioxo-1,2,3,4,6,7,12,12a-octahydropyrazino(1',2'-1,6)pyrido(3,4-b)indol-3-yl)propionic acid tert-butyl ester results in decreased activity of ABCG2 protein] which results in decreased transport of mesaconitine (PMID 23200901)
- ABCG2 protein results in increased transport of mesaconitine (PMID 23200901)
- [Aconitine co-treated with mesaconitine co-treated with hypaconitine] results in increased expression of CYP3A4 mRNA (PMID 30303438)
